CREB1: innate immunity interactions
Curated in InnateDB. Organism: Homo sapiens.

ADAMTS10 interacts with CREB1 (physical association; ADAMTS10 dna). chromatin immunoprecipitation array, lymphocyte, chronic myeloid leukemia cell line, PMID 18160048
ALS2 interacts with CREB1 (physical association; ALS2 dna). chromatin immunoprecipitation assays, embryonic kidney cell line, PMID 15753290
ALS2CR11 interacts with CREB1 (physical association; ALS2CR11 dna). chromatin immunoprecipitation array, lymphocyte, chronic myeloid leukemia cell line, PMID 18160048
APP interacts with CREB1 (physical association; APP dna). chromatin immunoprecipitation array, lymphocyte, chronic myeloid leukemia cell line, PMID 18160048
ATF2 interacts with CREB1 (physical association). anti bait coimmunoprecipitation, peripheral blood mononuclear cell, PMID 18641343
BCKDK interacts with CREB1 (physical association; BCKDK dna). chromatin immunoprecipitation array, lymphocyte, chronic myeloid leukemia cell line, PMID 18160048
BMS1 interacts with CREB1 (physical association; BMS1 dna). chromatin immunoprecipitation array, lymphocyte, chronic myeloid leukemia cell line, PMID 18160048
BRIP1 interacts with CREB1 (physical association; BRIP1 dna). chromatin immunoprecipitation array, lymphocyte, chronic myeloid leukemia cell line, PMID 18160048
C11orf57 interacts with CREB1 (physical association; C11orf57 dna). chromatin immunoprecipitation array, lymphocyte, chronic myeloid leukemia cell line, PMID 18160048
CACNA2D3 interacts with CREB1 (physical association; CACNA2D3 dna). chromatin immunoprecipitation array, lymphocyte, chronic myeloid leukemia cell line, PMID 18160048
CAMP interacts with CREB1 (transcriptional regulation; CAMP dna). electrophoretic mobility supershift assay, epithelial cell, colonic adenocarcinoma cell line, PMID 19531482; affinity chromatography technology, epithelial cell, colonic adenocarcinoma cell line, PMID 19531482; chromatin immunoprecipitation assays, epithelial cell, colonic adenocarcinoma cell line, PMID 19531482
CD14 interacts with CREB1 (transcriptional regulation; CD14 dna). electrophoretic mobility supershift assay, monocyte, peripheral blood, PMID 17327484
CDC37 interacts with CREB1 (physical association; CDC37 dna). chromatin immunoprecipitation assays, embryonic kidney cell line, PMID 15753290
CDKN1B interacts with CREB1 (physical association; CDKN1B dna). chromatin immunoprecipitation array, lymphocyte, chronic myeloid leukemia cell line, PMID 18160048
CIDEC interacts with CREB1 (physical association; CIDEC dna). chromatin immunoprecipitation array, lymphocyte, chronic myeloid leukemia cell line, PMID 18160048
CIITA interacts with CREB1 (transcriptional regulation; CIITA dna). chromatin immunoprecipitation assays, lymphocyte, Burkitt lymphoma cell line, PMID 12391222
COL14A1 interacts with CREB1 (physical association; COL14A1 dna). chromatin immunoprecipitation array, lymphocyte, chronic myeloid leukemia cell line, PMID 18160048
CREB1 interacts with AKAP2 (physical association; AKAP2 dna). chromatin immunoprecipitation array, lymphocyte, chronic myeloid leukemia cell line, PMID 18160048
CREB1 interacts with ASCC3 (physical association; ASCC3 dna). chromatin immunoprecipitation array, lymphocyte, chronic myeloid leukemia cell line, PMID 18160048
CREB1 interacts with CADM3 (physical association; CADM3 dna). chromatin immunoprecipitation array, lymphocyte, chronic myeloid leukemia cell line, PMID 18160048
CREB1 interacts with CCL3 (transcriptional regulation). chromatin immunoprecipitation assay, neutrophil, PMID 24038085
CREB1 interacts with CCL4 (transcriptional regulation). chromatin immunoprecipitation assay, neutrophil, PMID 24038085
CREB1 interacts with CCL5 (physical association). electrophoretic mobility supershift assay, epithelial cell of lung, lung adenocarcinoma cell line, PMID 12388374
CREB1 interacts with CCND3 (physical association; CCND3 dna). chromatin immunoprecipitation assay, lymphocyte, chronic myeloid leukemia cell line, PMID 18160048
CREB1 interacts with CEBPD (transcriptional regulation). chromatin immunoprecipitation assay, epithelial cell, epidermis, PMID 20971808
CREB1 interacts with COX7A2 (physical association; COX7A2 dna). chromatin immunoprecipitation array, lymphocyte, chronic myeloid leukemia cell line, PMID 18160048
CREB1 interacts with CTNNAL1 (physical association; CTNNAL1 dna). electrophoretic mobility supershift assay, epithelial cell of lung, lung, PMID 22359570
CREB1 interacts with EMX2 (physical association; EMX2 dna). chromatin immunoprecipitation array, lymphocyte, chronic myeloid leukemia cell line, PMID 18160048
CREB1 interacts with EP300 (physical association). anti bait coimmunoprecipitation, PMID 17476304; coimmunoprecipitation, T cell, blood, PMID 11313407; affinity chromatography technology, PMID 10506141; affinity chromatography technology, PMID 11313407; affinity chromatography technology, PMID 21212407; affinity chromatography technology, PMID 22787115; affinity chromatography technology, PMID 21268077
CREB1 interacts with EPHA10 (physical association; EPHA10 dna). chromatin immunoprecipitation array, lymphocyte, chronic myeloid leukemia cell line, PMID 18160048
CREB1 interacts with FAM19A5 (physical association; FAM19A5 dna). chromatin immunoprecipitation array, lymphocyte, chronic myeloid leukemia cell line, PMID 18160048
CREB1 interacts with Gzmb (physical association; Gzmb dna). electrophoretic mobility supershift assay, T cell, cytotoxic T-lymphocyte cell line, PMID 18724371; chromatin immunoprecipitation assays, T cell, cytotoxic T-lymphocyte cell line, PMID 18724371
CREB1 interacts with HLA-DRA (physical association). unspecified method, PMID 9378978; chromatin immunoprecipitation assays, lymphocyte, Burkitt lymphoma cell line, PMID 10072067
CREB1 interacts with JUN (physical association). anti bait coimmunoprecipitation, peripheral blood mononuclear cell, PMID 18641343; affinity chromatography technology, PMID 2138276
CREB1 interacts with KIF26B (physical association; KIF26B dna). chromatin immunoprecipitation array, lymphocyte, chronic myeloid leukemia cell line, PMID 18160048
CREB1 interacts with KIR2DL4 (physical association; KIR2DL4 dna). electrophoretic mobility supershift assay, natural killer cell, acute lymphoblastic leukemia cell line, PMID 22467658
CREB1 interacts with Notch2 (physical association). anti tag coimmunoprecipitation, kidney cell line, PMID 18724371
CREB1 interacts with PLA2G4B (physical association; PLA2G4B dna). chromatin immunoprecipitation array, lymphocyte, chronic myeloid leukemia cell line, PMID 18160048
CREB1 interacts with PPP2CA (physical association; PPP2CA dna). chromatin immunoprecipitation assay, T cell, peripheral blood, PMID 21346232
CREB1 interacts with PTGS2 (physical association; PTGS2 dna). unspecified method, PMID 18648741; chromatin immunoprecipitation assays, pancreatic cancer cell line, PMID 16319525
CREB1 interacts with RAE1 (physical association; RAE1 dna). chromatin immunoprecipitation array, lymphocyte, chronic myeloid leukemia cell line, PMID 18160048
CREB1 interacts with RNASET2 (physical association; RNASET2 dna). chromatin immunoprecipitation array, lymphocyte, chronic myeloid leukemia cell line, PMID 18160048
CREB1 interacts with SNAP91 (physical association; SNAP91 dna). chromatin immunoprecipitation array, lymphocyte, chronic myeloid leukemia cell line, PMID 18160048
CREB1 interacts with SOD2 (physical association; SOD2 dna). chromatin immunoprecipitation assay, endothelial cell, umbilical vein endothelial cell line, PMID 25575725
CREB1 interacts with TLR9 (physical association). electrophoretic mobility shift assay, PMID 15294971
CREB1 interacts with TMEM30A (physical association; TMEM30A dna). chromatin immunoprecipitation array, lymphocyte, chronic myeloid leukemia cell line, PMID 18160048
CREB1 interacts with TPR (physical association; TPR dna). chromatin immunoprecipitation array, lymphocyte, chronic myeloid leukemia cell line, PMID 18160048
CREB1 interacts with WDR5 (physical association; WDR5 dna). chromatin immunoprecipitation array, lymphocyte, chronic myeloid leukemia cell line, PMID 18160048
CREB1 interacts with WTAP (physical association; WTAP dna). chromatin immunoprecipitation array, lymphocyte, chronic myeloid leukemia cell line, PMID 18160048
CRTC3 interacts with CREB1 (physical association; CRTC3 dna). chromatin immunoprecipitation array, lymphocyte, chronic myeloid leukemia cell line, PMID 18160048
CSMD3 interacts with CREB1 (physical association; CSMD3 dna). chromatin immunoprecipitation array, lymphocyte, chronic myeloid leukemia cell line, PMID 18160048
Complex of 3 interactors (physical association). chromatin immunoprecipitation assay, fibroblast, amnion, PMID 20203101
Complex of 3 interactors (physical association; KIR3DL1 dna). unspecified method, PMID 16818466; electrophoretic mobility supershift assay, natural killer cell, acute lymphoblastic leukemia cell line, PMID 16818466
Complex of 3 interactors (transcriptional regulation; CIITA dna). electrophoretic mobility supershift assay, lymphocyte, Burkitt lymphoma cell line, PMID 12391222
DBR1 interacts with CREB1 (physical association; DBR1 dna). chromatin immunoprecipitation array, lymphocyte, chronic myeloid leukemia cell line, PMID 18160048
DCC interacts with CREB1 (physical association; DCC dna). chromatin immunoprecipitation array, lymphocyte, chronic myeloid leukemia cell line, PMID 18160048
DHTKD1 interacts with CREB1 (physical association; DHTKD1 dna). chromatin immunoprecipitation array, lymphocyte, chronic myeloid leukemia cell line, PMID 18160048
DLD interacts with CREB1 (physical association; DLD dna). chromatin immunoprecipitation array, lymphocyte, chronic myeloid leukemia cell line, PMID 18160048
DLX5 interacts with CREB1 (physical association; DLX5 dna). chromatin immunoprecipitation array, lymphocyte, chronic myeloid leukemia cell line, PMID 18160048
DLX6 interacts with CREB1 (physical association; DLX6 dna). chromatin immunoprecipitation array, lymphocyte, chronic myeloid leukemia cell line, PMID 18160048
DTWD1 interacts with CREB1 (physical association; DTWD1 dna). chromatin immunoprecipitation array, lymphocyte, chronic myeloid leukemia cell line, PMID 18160048
EGR1 interacts with CREB1 (physical association; EGR1 dna). unspecified method, PMID 8704240; unspecified method, PMID 15640148; chromatin immunoprecipitation assay, lymphocyte, chronic myeloid leukemia cell line, PMID 18160048
EME1 interacts with CREB1 (physical association; EME1 dna). chromatin immunoprecipitation array, lymphocyte, chronic myeloid leukemia cell line, PMID 18160048
ERAS interacts with CREB1 (physical association; ERAS dna). chromatin immunoprecipitation array, lymphocyte, chronic myeloid leukemia cell line, PMID 18160048
ETS1 interacts with CREB1 (physical association; ETS1 dna). chromatin immunoprecipitation array, lymphocyte, chronic myeloid leukemia cell line, PMID 18160048
FAM227B interacts with CREB1 (physical association; FAM227B dna). chromatin immunoprecipitation array, lymphocyte, chronic myeloid leukemia cell line, PMID 18160048
FANCD2 interacts with CREB1 (physical association; FANCD2 dna). chromatin immunoprecipitation array, lymphocyte, chronic myeloid leukemia cell line, PMID 18160048
FOS interacts with CREB1 (physical association; FOS dna). unspecified method, PMID 8835393; chromatin immunoprecipitation assays, peripheral blood mononuclear cell, PMID 18641343
GMFB interacts with CREB1 (physical association; GMFB dna). chromatin immunoprecipitation array, lymphocyte, chronic myeloid leukemia cell line, PMID 18160048
GREB1L interacts with CREB1 (physical association; GREB1L dna). chromatin immunoprecipitation array, lymphocyte, chronic myeloid leukemia cell line, PMID 18160048
HIST1H2BC interacts with CREB1 (physical association; HIST1H2BC dna). chromatin immunoprecipitation array, lymphocyte, chronic myeloid leukemia cell line, PMID 18160048
HIST1H4H interacts with CREB1 (physical association; HIST1H4H dna). chromatin immunoprecipitation array, lymphocyte, chronic myeloid leukemia cell line, PMID 18160048
HOXD13 interacts with CREB1 (physical association; HOXD13 dna). chromatin immunoprecipitation array, lymphocyte, chronic myeloid leukemia cell line, PMID 18160048
HOXD3 interacts with CREB1 (physical association; HOXD3 dna). chromatin immunoprecipitation array, lymphocyte, chronic myeloid leukemia cell line, PMID 18160048
HOXD4 interacts with CREB1 (physical association; HOXD4 dna). chromatin immunoprecipitation array, lymphocyte, chronic myeloid leukemia cell line, PMID 18160048
HTT interacts with CREB1 (physical association; HTT dna). chromatin immunoprecipitation array, lymphocyte, chronic myeloid leukemia cell line, PMID 18160048
ID1 interacts with CREB1 (physical association; ID1 dna). unspecified method, PMID 18160048; chromatin immunoprecipitation assays, embryonic kidney cell line, PMID 15753290
IFNG interacts with CREB1 (physical association). unspecified method, PMID 18641343; electrophoretic mobility supershift assay, peripheral blood mononuclear cell, PMID 18641343; affinity chromatography technology, peripheral blood mononuclear cell, PMID 18641343; chromatin immunoprecipitation assays, peripheral blood mononuclear cell, PMID 18641343
IFNG interacts with CREB1 (transcriptional regulation; IFNG dna). electrophoretic mobility supershift assay, peripheral blood mononuclear cell, PMID 15879136; chromatin immunoprecipitation assays, peripheral blood mononuclear cell, PMID 15879136
IL1RAPL1 interacts with CREB1 (physical association; IL1RAPL1 dna). chromatin immunoprecipitation array, lymphocyte, chronic myeloid leukemia cell line, PMID 18160048
IL2 interacts with CREB1 (physical association; IL2 dna). electrophoretic mobility supershift assay, T cell, blood, PMID 15841182; electrophoretic mobility supershift assay, T cell, blood, PMID 11313407
IL8 interacts with CREB1 (transcriptional regulation; IL8 dna). chromatin immunoprecipitation assay, neutrophil, PMID 24038085
ING4 interacts with CREB1 (physical association; ING4 dna). chromatin immunoprecipitation assays, embryonic kidney cell line, PMID 15753290
INTS2 interacts with CREB1 (physical association; INTS2 dna). chromatin immunoprecipitation array, lymphocyte, chronic myeloid leukemia cell line, PMID 18160048
IRX1 interacts with CREB1 (physical association; IRX1 dna). chromatin immunoprecipitation array, lymphocyte, chronic myeloid leukemia cell line, PMID 18160048
KAT2B interacts with CREB1 (physical association; KAT2B dna). chromatin immunoprecipitation array, lymphocyte, chronic myeloid leukemia cell line, PMID 18160048
KAT8 interacts with CREB1 (physical association; KAT8 dna). chromatin immunoprecipitation array, lymphocyte, chronic myeloid leukemia cell line, PMID 18160048
LGI2 interacts with CREB1 (physical association; LGI2 dna). chromatin immunoprecipitation array, lymphocyte, chronic myeloid leukemia cell line, PMID 18160048
LIAS interacts with CREB1 (physical association; LIAS dna). chromatin immunoprecipitation array, lymphocyte, chronic myeloid leukemia cell line, PMID 18160048
LRPAP1 interacts with CREB1 (physical association; LRPAP1 dna). chromatin immunoprecipitation array, lymphocyte, chronic myeloid leukemia cell line, PMID 18160048
MAF interacts with CREB1 (physical association; MAF dna). chromatin immunoprecipitation assays, embryonic kidney cell line, PMID 15753290
MAPKBP1 interacts with CREB1 (physical association; MAPKBP1 dna). chromatin immunoprecipitation array, lymphocyte, chronic myeloid leukemia cell line, PMID 18160048
ME3 interacts with CREB1 (physical association; ME3 dna). chromatin immunoprecipitation array, lymphocyte, chronic myeloid leukemia cell line, PMID 18160048
MEIS1 interacts with CREB1 (physical association; MEIS1 dna). chromatin immunoprecipitation array, lymphocyte, chronic myeloid leukemia cell line, PMID 18160048
MIER3 interacts with CREB1 (physical association; MIER3 dna). chromatin immunoprecipitation array, lymphocyte, chronic myeloid leukemia cell line, PMID 18160048
MKL1 interacts with CREB1 (physical association; MKL1 dna). chromatin immunoprecipitation array, lymphocyte, chronic myeloid leukemia cell line, PMID 18160048
MMP25 interacts with CREB1 (physical association; MMP25 dna). chromatin immunoprecipitation array, lymphocyte, chronic myeloid leukemia cell line, PMID 18160048
MRPL27 interacts with CREB1 (physical association; MRPL27 dna). chromatin immunoprecipitation array, lymphocyte, chronic myeloid leukemia cell line, PMID 18160048
MSL3 interacts with CREB1 (physical association; MSL3 dna). chromatin immunoprecipitation array, lymphocyte, chronic myeloid leukemia cell line, PMID 18160048
MUC5B interacts with CREB1 (physical association; MUC5B dna). chromatin immunoprecipitation assay, lymphocyte, bone marrow, PMID 21832046
MYRIP interacts with CREB1 (physical association; MYRIP dna). chromatin immunoprecipitation array, lymphocyte, chronic myeloid leukemia cell line, PMID 18160048
NR4A2 interacts with CREB1 (physical association; NR4A2 dna). unspecified method, PMID 11884470; chromatin immunoprecipitation assays, embryonic kidney cell line, PMID 15753290
ORMDL3 interacts with CREB1 (transcriptional regulation; ORMDL3 dna). chromatin immunoprecipitation assay, epithelial cell of lung, lung adenocarcinoma cell line, PMID 22546552
PCSK1N interacts with CREB1 (physical association; PCSK1N dna). chromatin immunoprecipitation array, lymphocyte, chronic myeloid leukemia cell line, PMID 18160048
PIH1D2 interacts with CREB1 (physical association; PIH1D2 dna). chromatin immunoprecipitation array, lymphocyte, chronic myeloid leukemia cell line, PMID 18160048
PLCB1 interacts with CREB1 (physical association; PLCB1 dna). chromatin immunoprecipitation array, lymphocyte, chronic myeloid leukemia cell line, PMID 18160048
PLIN3 interacts with CREB1 (physical association; PLIN3 dna). chromatin immunoprecipitation array, lymphocyte, chronic myeloid leukemia cell line, PMID 18160048
PMAIP1 interacts with CREB1 (physical association; PMAIP1 dna). electrophoretic mobility supershift assay, epithelial cell, breast adenocarcinoma cell line, PMID 16832344
PRDM8 interacts with CREB1 (physical association; PRDM8 dna). chromatin immunoprecipitation array, lymphocyte, chronic myeloid leukemia cell line, PMID 18160048
PTTG1 interacts with CREB1 (physical association; PTTG1 dna). chromatin immunoprecipitation array, lymphocyte, chronic myeloid leukemia cell line, PMID 18160048
R3HDM1 interacts with CREB1 (physical association; R3HDM1 dna). chromatin immunoprecipitation array, lymphocyte, chronic myeloid leukemia cell line, PMID 18160048
RAB4B interacts with CREB1 (physical association; RAB4B dna). chromatin immunoprecipitation assays, lymphocyte, Burkitt lymphoma cell line, PMID 17175541
RFX2 interacts with CREB1 (physical association; RFX2 dna). chromatin immunoprecipitation array, lymphocyte, chronic myeloid leukemia cell line, PMID 18160048
RPL9 interacts with CREB1 (physical association; RPL9 dna). chromatin immunoprecipitation array, lymphocyte, chronic myeloid leukemia cell line, PMID 18160048
SEC61A2 interacts with CREB1 (physical association; SEC61A2 dna). chromatin immunoprecipitation array, lymphocyte, chronic myeloid leukemia cell line, PMID 18160048
SETD9 interacts with CREB1 (physical association; SETD9 dna). chromatin immunoprecipitation array, lymphocyte, chronic myeloid leukemia cell line, PMID 18160048
SLC2A11 interacts with CREB1 (transcriptional regulation; SLC2A11 dna). electrophoretic mobility supershift assay, monocyte, peripheral blood, PMID 18034423
SLU7 interacts with CREB1 (physical association; SLU7 dna). chromatin immunoprecipitation array, lymphocyte, chronic myeloid leukemia cell line, PMID 18160048
TRH interacts with CREB1 (physical association; TRH dna). unspecified method, PMID 11134186; chromatin immunoprecipitation array, lymphocyte, chronic myeloid leukemia cell line, PMID 18160048
ZIC5 interacts with CREB1 (physical association; ZIC5 dna). chromatin immunoprecipitation array, lymphocyte, chronic myeloid leukemia cell line, PMID 18160048
ZNF425 interacts with CREB1 (physical association; ZNF425 dna). chromatin immunoprecipitation array, lymphocyte, chronic myeloid leukemia cell line, PMID 18160048
ZNF524 interacts with CREB1 (physical association; ZNF524 dna). chromatin immunoprecipitation array, lymphocyte, chronic myeloid leukemia cell line, PMID 18160048
ZNF665 interacts with CREB1 (physical association; ZNF665 dna). chromatin immunoprecipitation array, lymphocyte, chronic myeloid leukemia cell line, PMID 18160048
ZNF677 interacts with CREB1 (physical association; ZNF677 dna). chromatin immunoprecipitation array, lymphocyte, chronic myeloid leukemia cell line, PMID 18160048
ZRANB3 interacts with CREB1 (physical association; ZRANB3 dna). chromatin immunoprecipitation array, lymphocyte, chronic myeloid leukemia cell line, PMID 18160048